Heme-iron axial ligands
Lightening up Light Therapy: Activation of Retrograde Signaling Pathway by Photobiomodulation. Hong Pyo Kim. Biomol Ther (Seoul). 2014 Nov;22(6):491-496. PMC4256027, F1

Heme-iron axial ligands. Histidine in COX protein and CO or oxygen can be axial ligands. Lights can displace gas molecules with oxygen, which functions as an electron acceptor to make water. Electron transport chain (ETC) located to inner membrane of mitochondria.
